Caption: Production of pro-inflammatory cytokines upon viral infection can activate the Jak STAT pathway resulting in the formation of a phosphorylated STAT (pSTAT) dimer that binds to the promoter region of pro-inflammatory and pro-survival genes. Upregulation of these genes result in macrophage activation and recruitment, and increased systemic inflammation which all contribute to the development of neurological deficits, chronic inflammation, immune exhaustion, and comorbidities such as HIV-1-associated neurocognitive disorder (HAND) and cardiovascular disease (CVD). Jak ½ selective inhibitors ruxolitinib and baricitinib, and Jak 3 selective inhibitor tofacitinib are FDA approved compounds that are candidates to be repurposed in the anti-viral space due to their efficacy in blocking the inflammatory Jak STAT cascade. Baricitinib has been approved (EUA) for the indication of hospitalized COVID-19 patients and tofacitinib has shown significant benefit in treatment of COVID-19 (–). Dimethyl fumarate and venetoclax, both FDA approved compounds, are candidates to be repurposed at the transcriptional and post-transcriptional levels. Dimethyl fumarate is an activator of Nrf2 which inhibits the promotor of pro-inflammatory genes during transcription. Venetoclax is a BCL-2 inhibitor that post-transcriptionally sequesters pro-survival protein BCL-2. Created with BioRender.com.
Paper: Targeting Macrophage Dysregulation for Viral Infections: Novel Targets for Immunomodulators. Monica D. Reece, et al. Front Immunol. 2021;12:768695. PMC8591232, F1
Pathway figure: Targeting Macrophage Dysregulation for Viral Infections: Novel Targets for Immunomodulators
